# fibroblast growth factor 7 (FGF7)
Organism: Homo sapiens

Receptors in cell-cell communication lists:
FGFR1-4: listed by Kirouac 2010